XRCC6: innate immunity interactions
Curated in InnateDB. Organism: Homo sapiens.

Cleavage reaction involving GZMB and XRCC6 (protein cleavage; GZMB as enzyme, XRCC6 as enzyme target). protease assay, PMID 8760815
Cleavage reaction involving XRCC6 and GZMA (protein cleavage; GZMA as enzyme, XRCC6 as enzyme target). protease assay, PMID 16440001
Complex of 3 interactors (physical association). coimmunoprecipitation, epithelial cell, cervical cancer cell line, PMID 24098118
Complex of 7 interactors (physical association). anti bait coimmunoprecipitation, epithelial cell, cervical cancer cell line, PMID 27607350
EED interacts with XRCC6 (physical association). anti bait coimmunoprecipitation, epithelial cell, prostate gland, PMID 24457600; affinity chromatography technology, PMID 24457600
ISG15 interacts with XRCC6 (physical association). affinity chromatography technology, PMID 16009940; unspecified method, epithelial cell, cervical cancer cell line, PMID 16009940
MECOM interacts with XRCC6 (physical association). anti bait coimmunoprecipitation, epithelial cell, ovary adenocarcinoma cell line, PMID 23858473
XRCC6 interacts with GZMA (physical association). coimmunoprecipitation, epithelial cell, cervical cancer cell line, PMID 16440001; pull down, PMID 16440001; affinity chromatography technology, PMID 16440001
XRCC6 interacts with IL2 (physical association; IL2 dna). chromatin immunoprecipitation assays, T cell, T-lymphocyte cell line, PMID 17389650
XRCC6 interacts with ILF2 (physical association). coimmunoprecipitation, T cell, T-lymphocyte cell line, PMID 17389650; affinity chromatography technology, PMID 17389650
XRCC6 interacts with TPT1 (physical association). anti bait coimmunoprecipitation, PMID 22451927; anti bait coimmunoprecipitation, epithelial cell, cervical cancer cell line, PMID 27607350